MIR373: innate immunity interactions
Curated in InnateDB. Organism: Homo sapiens.

- NFIB interacts with MIR373 (transcriptional regulation; MIR373 rna, NFIB rna). enzymatic study, hepatocyte, hepatoma cell line, PMID 21608007